Pathway figure: Network of proteins, functional classes and cell processes modulated in prostate cancer cells after curcumin treatment
Paper: Chemopreventive potential of curcumin in prostate cancer. Marie-Hélène Teiten, et al. Genes Nutr. 2010 Mar;5(1):61-74. PMC2820199, F3
Automatic matches of the figure's words to Homo sapiens gene names (unchecked): NFKBIA, BAX, BCL2, EGFR, PTEN

Caption: Network of proteins, functional classes and cell processes modulated in prostate cancer cells after curcumin treatment. All of these data were extracted from PubMed abstracts using the MedScan Reader software (version 1.1) [, ] and then imported to the Pathway Studio software tool (Version 5.0) [] for visualization. Nodes correspond to proteins (in red), functional classes (in orange). Lines represented the different types of interactions and relationships between the corresponding nodes and curcumin: expression (in black), regulation (in blue). Arrow line represented induction/activation, blunt-ended line represented repression/inactivation
